Integration of TRP channel involvement in mechanotransduction-associated mechanisms during cell migration
A TR(i)P to Cell Migration: New Roles of TRP Channels in Mechanotransduction and Cancer. Jimena Canales, et al. Front Physiol. 2019;10:757. PMC6591513, F2

Integration of TRP channel involvement in mechanotransduction-associated mechanisms during cell migration. Some TRP channels interact with proteins at focal adhesions and/or with the actin cytoskeleton. These associations might lead to focal adhesion turnover and actin cytoskeleton rearrangement through a mechanism involving the conducting function of TRP channels, whereby Ca2+ influx plays a key role. In addition, non-conducting effects of TRP channels might contribute to regulation of focal adhesions and actin dynamics during cell migration. The putative role of TRP channels as structural component or “transduction hubs” in these mechanosensitive structures appears as a novel perspective to understand the involvement of these channels in mechanotransduction during cell migration. Furthermore, TRP channels could promote pro-migratory long-term effects by gene reprogramming (e.g., Hippo pathway- and/or NFAT activation-mediated), representing a putative new mechanism through which these ion channels could contribute to cell migration.
